IL2 signaling events mediated by PI3K (part 2 of 2)
Source: NCI Pathway Interaction Database, through Pathway Commons. Organism: Homo sapiens.
The pairs below are inferred automatically from reactions and complexes. Any citations are for those, not for the pair itself.

Network:
- MTOR changes the state of CALM1, CALM2, CALM3 [PMID 7543780, 9771966]; NFKB1, RELA [PMID 7543780, 9768751, 11120802]; RPS6KB1 [PMID 1496022, 1614535, 7489717, 7528328, 7545671, 7760801 and 326 more].
- NRAS changes the state of ABI1 [PMID 1652056, 7982920, 8052307, 9029085, 9307042, 9593664 and 38 more]; ABI2, WASF1 [PMID 1652056, 7982920, 8052307, 9029085, 9307042, 9593664 and 25 more]; ADAP1 [PMID 1652056, 7982920, 8052307, 9029085, 9307042, 9593664 and 24 more]; AKT1 [PMID 1652056, 7637810, 7982920, 8052307, 8524413, 8617294 and 63 more]; AKT2, AKT3 [PMID 1652056, 7982920, 8052307, 9029085, 9307042, 9512493 and 24 more]; APC, ARHGEF4 [PMID 1652056, 7982920, 8052307, 9029085, 9307042, 9593664 and 24 more]; ARAP3 [PMID 1652056, 7982920, 8052307, 9029085, 9307042, 9593664 and 24 more]; ARF6 [PMID 1652056, 7982920, 8052307, 9029085, 9307042, 9593664 and 27 more]; BRK1, CYFIP2, NCKAP1 [PMID 1652056, 7982920, 8052307, 9029085, 9307042, 9593664 and 35 more]; BTK, ITK [PMID 1652056, 7982920, 8052307, 9029085, 9307042, 9326591 and 24 more]; CYTH1 [PMID 1652056, 7982920, 8052307, 9029085, 9072969, 9307042 and 25 more]; CYTH2 [PMID 1652056, 7982920, 8052307, 9029085, 9072969, 9307042 and 27 more]; CYTH3 [PMID 1652056, 7982920, 8052307, 9029085, 9072969, 9307042 and 28 more]; DOK1 [PMID 1652056, 7982920, 8052307, 9029085, 9307042, 9593664 and 25 more]; EPS8, SOS1 [PMID 1652056, 7982920, 8052307, 9029085, 9307042, 9593664 and 29 more]; GAB1 [PMID 1652056, 7982920, 8052307, 9029085, 9307042, 9593664 and 28 more]; GSN [PMID 1652056, 7982920, 8052307, 8744948, 9029085, 9307042 and 24 more]; HRAS [PMID 1549362, 1652056, 2116237, 2121370, 2833817, 7637787 and 55 more]; MTOR [PMID 1652056, 7982920, 8052307, 9029085, 9307042, 9593664 and 27 more]; PDPK1 [PMID 1652056, 7982920, 8052307, 9029085, 9307042, 9593664 and 25 more]; PIK3CA [PMID 1652056, 7982920, 8052307, 9029085, 9307042, 9593664 and 23 more]; RAC1 [PMID 1652056, 7627555, 7982920, 8052307, 9029085, 9307042 and 67 more]; SGK1 [PMID 1652056, 7982920, 8052307, 9029085, 9307042, 9593664 and 25 more]; VAV2 [PMID 1652056, 7982920, 8052307, 9029085, 9307042, 9438848 and 25 more]; WASF2 [PMID 1652056, 7982920, 8052307, 9029085, 9307042, 9593664 and 34 more].
- PDPK1 changes the state of AKT1 [PMID 7637810, 8524413, 8617294, 8978681, 9065430, 9094314 and 1405 more].
- PIK3CA changes the state of ABI1 [PMID 1374684, 1381348, 1652056, 2466336, 2833705, 7543144 and 164 more]; ABI2, WASF1 [PMID 1374684, 1381348, 1652056, 2466336, 2833705, 7543144 and 152 more]; ADAP1 [PMID 1652056, 7982920, 8052307, 8744948, 9029085, 9307042 and 26 more]; AKT1 [PMID 1374684, 1381348, 1652056, 2466336, 2833705, 7543144 and 701 more]; AKT2 [PMID 1374684, 1381348, 1652056, 2466336, 2833705, 7543144 and 152 more]; AKT3 [PMID 1374684, 1381348, 1652056, 2466336, 2833705, 7543144 and 145 more]; APC, ARHGEF4 [PMID 1652056, 7982920, 8052307, 8744948, 9029085, 9307042 and 26 more]; ARAP3 [PMID 1652056, 7982920, 8052307, 8744948, 9029085, 9307042 and 26 more]; ARF6 [PMID 1652056, 7982920, 8052307, 8744948, 9029085, 9307042 and 40 more]; BRK1, CYFIP2, NCKAP1, WASF2 [PMID 1374684, 1381348, 1652056, 2466336, 2833705, 7543144 and 160 more]; BTK [PMID 1374684, 1381348, 1652056, 2466336, 2833705, 7543144 and 164 more]; CYTH1 [PMID 1652056, 7982920, 8052307, 8744948, 9029085, 9072969 and 27 more]; CYTH2 [PMID 1652056, 7982920, 8052307, 8744948, 9029085, 9072969 and 29 more]; CYTH3 [PMID 1652056, 7982920, 8052307, 8744948, 9029085, 9072969 and 30 more]; DOK1 [PMID 1652056, 7982920, 8052307, 8744948, 9029085, 9307042 and 27 more]; EPS8 [PMID 1652056, 7982920, 8052307, 8744948, 9029085, 9307042 and 31 more]; GAB1 [PMID 1374684, 1381348, 1652056, 2466336, 2833705, 7543144 and 148 more]; GSN [PMID 1652056, 7982920, 8052307, 8744948, 9029085, 9307042 and 25 more]; HRAS [PMID 1549362, 1652056, 2116237, 2121370, 2833817, 7637787 and 57 more]; ITK [PMID 1374684, 1381348, 1652056, 2466336, 2833705, 7543144 and 148 more]; MTOR [PMID 1652056, 7982920, 8052307, 8744948, 9029085, 9307042 and 29 more]; PDPK1 [PMID 1374684, 1381348, 1652056, 2466336, 2833705, 7543144 and 148 more]; PRKCZ [PMID 1334462, 2196173, 7737351, 9029085, 10082559, 10891480 and 5 more]; RAC1 [PMID 1374684, 1381348, 1652056, 2466336, 2833705, 7543144 and 277 more]; SGK1 [PMID 1652056, 7982920, 8052307, 8744948, 9029085, 9307042 and 27 more]; SGMS1, SMPD1, UGCG [PMID 15271800]; SOS1 [PMID 1374684, 1381348, 1652056, 2466336, 2833705, 7543144 and 168 more]; VAV2 [PMID 1374684, 1381348, 1652056, 2466336, 2833705, 7543144 and 157 more].
- PIK3R1 changes the state of ABI1 [PMID 1372019, 1374684, 1381348, 1652056, 2466336, 2833705 and 169 more]; ABI2, WASF1 [PMID 1372019, 1374684, 1381348, 1652056, 2466336, 2833705 and 157 more]; ADAP1 [PMID 1652056, 7982920, 8052307, 8744948, 9029085, 9307042 and 26 more]; AKT1 [PMID 1372019, 1374684, 1381348, 1652056, 2466336, 2833705 and 1447 more]; AKT2 [PMID 1372019, 1374684, 1381348, 1652056, 2466336, 2833705 and 157 more]; AKT3 [PMID 1372019, 1374684, 1381348, 1652056, 2466336, 2833705 and 150 more]; APC, ARHGEF4 [PMID 1652056, 7982920, 8052307, 8744948, 9029085, 9307042 and 26 more]; ARAP3 [PMID 1652056, 7982920, 8052307, 8744948, 9029085, 9307042 and 26 more]; ARF6 [PMID 1652056, 7982920, 8052307, 8744948, 9029085, 9307042 and 40 more]; BRK1, CYFIP2, NCKAP1, WASF2 [PMID 1372019, 1374684, 1381348, 1652056, 2466336, 2833705 and 165 more]; BTK [PMID 1372019, 1374684, 1381348, 1652056, 2466336, 2833705 and 169 more]; CYTH1 [PMID 1652056, 7982920, 8052307, 8744948, 9029085, 9072969 and 27 more]; CYTH2 [PMID 1652056, 7982920, 8052307, 8744948, 9029085, 9072969 and 29 more]; CYTH3 [PMID 1652056, 7982920, 8052307, 8744948, 9029085, 9072969 and 30 more]; DOK1 [PMID 1652056, 7982920, 8052307, 8744948, 9029085, 9307042 and 27 more]; EPS8 [PMID 1652056, 7982920, 8052307, 8744948, 9029085, 9307042 and 31 more]; GAB1 [PMID 1372019, 1374684, 1381348, 1652056, 2466336, 2833705 and 153 more]; GSN, PIK3CA [PMID 1652056, 7982920, 8052307, 8744948, 9029085, 9307042 and 25 more]; HRAS [PMID 1549362, 1652056, 2116237, 2121370, 2833817, 7637787 and 57 more]; ITK [PMID 1372019, 1374684, 1381348, 1652056, 2466336, 2833705 and 153 more]; MTOR [PMID 1652056, 7982920, 8052307, 8744948, 9029085, 9307042 and 29 more]; PDPK1 [PMID 1372019, 1374684, 1381348, 1652056, 2466336, 2833705 and 153 more]; PRKCZ [PMID 1334462, 2196173, 7737351, 9029085, 10082559, 10891480 and 5 more]; RAC1 [PMID 1372019, 1374684, 1381348, 1652056, 2466336, 2833705 and 351 more]; SGK1 [PMID 1652056, 7982920, 8052307, 8744948, 9029085, 9307042 and 27 more]; SGMS1, SMPD1, UGCG [PMID 15271800]; SOS1 [PMID 1372019, 1374684, 1381348, 1652056, 2466336, 2833705 and 173 more]; VAV2 [PMID 1372019, 1374684, 1381348, 1652056, 2466336, 2833705 and 162 more].
- PTPN11 changes the state of ABI1 [PMID 1374684, 1381348, 1652056, 2466336, 2833705, 7543144 and 163 more]; ABI2, WASF1 [PMID 1374684, 1381348, 1652056, 2466336, 2833705, 7543144 and 151 more]; ADAP1 [PMID 1652056, 7982920, 8052307, 9029085, 9307042, 9593664 and 24 more]; AKT1 [PMID 1374684, 1381348, 1652056, 2466336, 2833705, 7543144 and 193 more]; AKT2 [PMID 1374684, 1381348, 1652056, 2466336, 2833705, 7543144 and 149 more]; AKT3 [PMID 1374684, 1381348, 1652056, 2466336, 2833705, 7543144 and 144 more]; APC, ARHGEF4 [PMID 1652056, 7982920, 8052307, 9029085, 9307042, 9593664 and 24 more]; ARAP3 [PMID 1652056, 7982920, 8052307, 9029085, 9307042, 9593664 and 24 more]; ARF6 [PMID 1652056, 7982920, 8052307, 9029085, 9307042, 9593664 and 27 more]; BRK1, CYFIP2, NCKAP1, WASF2 [PMID 1374684, 1381348, 1652056, 2466336, 2833705, 7543144 and 159 more]; BTK [PMID 1374684, 1381348, 1652056, 2466336, 2833705, 7543144 and 159 more]; CYTH1 [PMID 1652056, 7982920, 8052307, 9029085, 9072969, 9307042 and 25 more]; CYTH2 [PMID 1652056, 7982920, 8052307, 9029085, 9072969, 9307042 and 27 more]; CYTH3 [PMID 1652056, 7982920, 8052307, 9029085, 9072969, 9307042 and 28 more]; DOK1 [PMID 1652056, 7982920, 8052307, 9029085, 9307042, 9593664 and 25 more]; EPS8 [PMID 1652056, 7982920, 8052307, 9029085, 9307042, 9593664 and 29 more]; GAB1 [PMID 1374684, 1381348, 1652056, 2466336, 2833705, 7543144 and 152 more]; GSN [PMID 1652056, 7982920, 8052307, 8744948, 9029085, 9307042 and 24 more]; HRAS [PMID 1371879, 1377053, 1549362, 1569084, 1604323, 1652056 and 177 more]; ITK [PMID 1374684, 1381348, 1652056, 2466336, 2833705, 7543144 and 147 more]; MTOR [PMID 1652056, 7982920, 8052307, 9029085, 9307042, 9593664 and 27 more]; PDPK1 [PMID 1374684, 1381348, 1652056, 2466336, 2833705, 7543144 and 146 more]; PIK3CA [PMID 1652056, 7982920, 8052307, 9029085, 9307042, 9593664 and 25 more]; PRKCZ [PMID 1334462, 2196173, 7737351, 9029085, 10082559, 10891480 and 3 more]; RAC1 [PMID 1374684, 1381348, 1652056, 2466336, 2833705, 7543144 and 194 more]; SGK1 [PMID 1652056, 7982920, 8052307, 9029085, 9307042, 9593664 and 25 more]; SGMS1, SMPD1, UGCG [PMID 15271800]; SOS1 [PMID 1374684, 1381348, 1652056, 2466336, 2833705, 7543144 and 171 more]; VAV2 [PMID 1374684, 1381348, 1652056, 2466336, 2833705, 7543144 and 155 more].
- RAC1 changes the state of AKT1 [PMID 1374684, 1381348, 2466336, 2833705, 7543144, 7624799 and 134 more].
- RPS6KB1 changes the state of E2F1, EIF3A [PMID 10373522]; RPS6 [PMID 9528986, 10092671, 10373522, 10748124, 10912999, 11513750 and 250 more].
- SGMS1 changes the state of ARFGAP1 [PMID 9388229, 15271800]; CALM1, CALM2, CALM3 [PMID 12429574, 15271800, 18221855, 21310919]; CHN2 [PMID 15271800, 16628218]; HRAS [PMID 1379346, 7637786, 7684828, 7828890, 9228027, 9582122 and 26 more]; KRAS [PMID 10918068, 12782630, 15271800, 17923690]; NFATC2 [PMID 15117942, 15271800]; NRAS [PMID 1379346, 9228027, 10918068, 11880369, 15060167, 15271800 and 6 more]; PRKCA [PMID 8319594, 8486706, 9296496, 11940581, 12429840, 15271800 and 4 more]; PRKCB, PRKCG [PMID 8319594, 9296496, 15271800, 15905535]; PRKCD [PMID 7935392, 8319594, 10330161, 14747473, 15271800, 15677375 and 2 more]; PRKCE [PMID 7737351, 8319594, 8486706, 8552594, 10578131, 11940581 and 2 more]; PRKCH [PMID 8319594, 15271800]; PRKCQ [PMID 3919143, 8319594, 10652356, 11376344, 11956228, 12738795 and 2 more]; PRRT2 [PMID 10342794, 11532940, 15271800]; RASGRP1 [PMID 9819387, 15271800, 15899849]; RASGRP2 [PMID 10918068, 14702343, 15271800]; RRAS [PMID 9228027, 10777492, 10835426, 10918068, 12782630, 14988412 and 4 more]; TRPC3 [PMID 10677043, 15271800].
- SHC1 changes the state of ABI1 [PMID 1374684, 1381348, 1652056, 2466336, 2833705, 7543144 and 163 more]; ABI2, WASF1 [PMID 1374684, 1381348, 1652056, 2466336, 2833705, 7543144 and 151 more]; ADAP1 [PMID 1652056, 7982920, 8052307, 9029085, 9307042, 9593664 and 24 more]; AKT1 [PMID 1374684, 1381348, 1652056, 2466336, 2833705, 7543144 and 184 more]; AKT2 [PMID 1374684, 1381348, 1652056, 2466336, 2833705, 7543144 and 149 more]; AKT3 [PMID 1374684, 1381348, 1652056, 2466336, 2833705, 7543144 and 144 more]; APC, ARHGEF4 [PMID 1652056, 7982920, 8052307, 9029085, 9307042, 9593664 and 24 more]; ARAP3 [PMID 1652056, 7982920, 8052307, 9029085, 9307042, 9593664 and 24 more]; ARF6 [PMID 1652056, 7982920, 8052307, 9029085, 9307042, 9593664 and 27 more]; BRK1, CYFIP2, NCKAP1, WASF2 [PMID 1374684, 1381348, 1652056, 2466336, 2833705, 7543144 and 159 more]; BTK [PMID 1374684, 1381348, 1652056, 2466336, 2833705, 7518558 and 157 more]; CYTH1 [PMID 1652056, 7982920, 8052307, 9029085, 9072969, 9307042 and 25 more]; CYTH2 [PMID 1652056, 7982920, 8052307, 9029085, 9072969, 9307042 and 27 more]; CYTH3 [PMID 1652056, 7982920, 8052307, 9029085, 9072969, 9307042 and 28 more]; DOK1 [PMID 1652056, 7982920, 8052307, 9029085, 9307042, 9593664 and 26 more]; EPS8 [PMID 1652056, 7982920, 8052307, 9029085, 9307042, 9593664 and 29 more]; GAB1 [PMID 1374684, 1381348, 1652056, 2466336, 2833705, 7543144 and 147 more]; GSN [PMID 1652056, 7982920, 8052307, 8744948, 9029085, 9307042 and 24 more]; HRAS [PMID 1371879, 1377053, 1379346, 1460037, 1532814, 1549362 and 245 more]; ITK [PMID 1652056, 7518558, 7982920, 8052307, 8629002, 8630736 and 29 more]; MTOR [PMID 1614535, 1652056, 7982920, 8052307, 9029085, 9307042 and 30 more]; PDPK1 [PMID 1374684, 1381348, 1652056, 2466336, 2833705, 7543144 and 146 more]; PIK3CA [PMID 1375946, 1381348, 1652056, 1718989, 7499247, 7508938 and 67 more]; PRKCZ [PMID 1334462, 2196173, 7612269, 7737351, 8034732, 9029085 and 8 more]; RAC1 [PMID 1374684, 1381348, 1652056, 2466336, 2833705, 7543144 and 210 more]; SGK1 [PMID 1652056, 7982920, 8052307, 9029085, 9307042, 9593664 and 25 more]; SGMS1, SMPD1, UGCG [PMID 15271800]; SOS1 [PMID 1374684, 1381348, 1652056, 2466336, 2833705, 7543144 and 155 more]; VAV2 [PMID 1374684, 1381348, 1652056, 2466336, 2833705, 7543144 and 145 more].
- SMPD1 changes the state of ARFGAP1 [PMID 9388229, 15271800]; CALM1, CALM2, CALM3 [PMID 12429574, 15271800, 18221855, 21310919]; CHN2 [PMID 15271800, 16628218]; HRAS [PMID 1379346, 7637786, 7684828, 7828890, 9228027, 9582122 and 26 more]; KRAS [PMID 10918068, 12782630, 15271800, 17923690]; NFATC2 [PMID 15117942, 15271800]; NRAS [PMID 1379346, 9228027, 10918068, 11880369, 15060167, 15271800 and 6 more]; PRKCA [PMID 8319594, 8486706, 9296496, 11940581, 12429840, 15271800 and 4 more]; PRKCB, PRKCG [PMID 8319594, 9296496, 15271800, 15905535]; PRKCD [PMID 1313189, 7523573, 7935392, 8319594, 10200443, 10330161 and 9 more]; PRKCE [PMID 7737351, 8319594, 8486706, 8552594, 10578131, 11940581 and 2 more]; PRKCH [PMID 8319594, 15271800]; PRKCQ [PMID 3919143, 8319594, 10652356, 11376344, 11956228, 12738795 and 2 more]; PRRT2 [PMID 10342794, 11532940, 15271800]; RASGRP1 [PMID 9819387, 15271800, 15899849]; RASGRP2 [PMID 10918068, 14702343, 15271800]; RRAS [PMID 9228027, 10777492, 10835426, 10918068, 12782630, 14988412 and 4 more]; TRPC3 [PMID 10677043, 15271800].
- SOS1 changes the state of ABI1, BRK1, CYFIP2, NCKAP1, WASF2 [PMID 1374684, 1381348, 1652056, 2466336, 2833705, 7543144 and 159 more]; ABI2, WASF1 [PMID 1374684, 1381348, 1652056, 2466336, 2833705, 7543144 and 151 more]; ADAP1 [PMID 1652056, 7982920, 8052307, 9029085, 9307042, 9593664 and 24 more]; AKT1 [PMID 1374684, 1381348, 1652056, 2466336, 2833705, 7543144 and 193 more]; AKT2 [PMID 1374684, 1381348, 1652056, 2466336, 2833705, 7543144 and 149 more]; AKT3 [PMID 1374684, 1381348, 1652056, 2466336, 2833705, 7543144 and 144 more]; APC, ARHGEF4 [PMID 1652056, 7982920, 8052307, 9029085, 9307042, 9593664 and 24 more]; ARAP3 [PMID 1652056, 7982920, 8052307, 9029085, 9307042, 9593664 and 24 more]; ARF6 [PMID 1652056, 7982920, 8052307, 9029085, 9307042, 9593664 and 27 more]; BTK [PMID 1374684, 1381348, 1652056, 2466336, 2833705, 7518558 and 152 more]; CYTH1 [PMID 1652056, 7982920, 8052307, 9029085, 9072969, 9307042 and 25 more]; CYTH2 [PMID 1652056, 7982920, 8052307, 9029085, 9072969, 9307042 and 27 more]; CYTH3 [PMID 1652056, 7982920, 8052307, 9029085, 9072969, 9307042 and 28 more]; DOK1 [PMID 1652056, 7982920, 8052307, 9029085, 9307042, 9593664 and 26 more]; GAB1 [PMID 1374684, 1381348, 1652056, 2466336, 2833705, 7543144 and 147 more]; GSN [PMID 1652056, 7982920, 8052307, 8744948, 9029085, 9307042 and 24 more]; HRAS [PMID 1371879, 1377053, 1379346, 1460037, 1532814, 1549362 and 261 more]; ITK [PMID 1652056, 7518558, 7982920, 8052307, 8629002, 8630736 and 29 more]; MTOR [PMID 1614535, 1652056, 7982920, 8052307, 9029085, 9307042 and 30 more]; PDPK1 [PMID 1374684, 1381348, 1652056, 2466336, 2833705, 7543144 and 146 more]; PIK3CA [PMID 1375946, 1381348, 1652056, 1718989, 7499247, 7513258 and 55 more]; PRKCZ [PMID 7612269, 7737351, 8034732, 9029085, 10082559, 10891480 and 5 more]; RAC1 [PMID 1374684, 1381348, 1652056, 2466336, 2833705, 7479768 and 369 more]; SGK1 [PMID 1652056, 7982920, 8052307, 9029085, 9307042, 9593664 and 25 more]; SGMS1, SMPD1, UGCG [PMID 15271800]; VAV2 [PMID 1374684, 1381348, 1652056, 2466336, 2833705, 7543144 and 145 more].
- VAV2 changes the state of RAC1 [PMID 7479768, 7627555, 7721814, 7753201, 7980444, 8276860 and 234 more].
- AKT1 controls phosphorylation of FOXO3 [PMID 10102273, 10358075, 10910908, 10995739, 11154281, 11875118 and 88 more]; MTOR [PMID 1614535, 10499523, 10567225, 10910062, 11940578, 12036952 and 138 more].
- Each of GAB2, PTPN11 controls phosphorylation of AKT1 [PMID 8524413, 8617294, 8978681, 9065430, 9108028, 9109420 and 22 more].
- Each of GRB2, SOS1 controls phosphorylation of AKT1 [PMID 8524413, 8617294, 8978681, 9065430, 9108028, 9109420 and 22 more]; MTOR [PMID 1614535, 10499523, 15051500].
- IL2 controls phosphorylation of AKT1 [PMID 8524413, 8617294, 8978681, 9065430, 9094314, 9108028 and 20 more].
- Each of IL2RA, IL2RB, IL2RG, RAC1 controls phosphorylation of AKT1 [PMID 8524413, 8617294, 8978681, 9065430, 9108028, 9109420 and 12 more].
- Each of JAK1, JAK3, LCK controls phosphorylation of AKT1 [PMID 8524413, 8617294, 8978681, 9065430, 9108028, 9109420 and 14 more].
- MTOR controls phosphorylation of RPS6KB1 [PMID 1496022, 1614535, 7489717, 7528328, 7545671, 7760801 and 318 more].
- PDPK1 controls phosphorylation of AKT1 [PMID 7637810, 8524413, 8617294, 8978681, 9065430, 9094314 and 1399 more].
- PIK3CA controls phosphorylation of AKT1 [PMID 8524413, 8617294, 8978681, 9065430, 9108028, 9109420 and 540 more].
- PIK3R1 controls phosphorylation of AKT1 [PMID 8524413, 8617294, 8978681, 9065430, 9108028, 9109420 and 1285 more].
- SHC1 controls phosphorylation of AKT1 [PMID 8524413, 8617294, 8978681, 9065430, 9108028, 9109420 and 12 more]; MTOR [PMID 1614535, 10499523, 15051500].
- Each of GAB2, GRB2, IL2RA, IL2RB, IL2RG, JAK1, JAK3, LCK, PTPN11, RAC1, SHC1, SOS1 controls transport of AKT1 [PMID 8524413, 8617294, 8978681, 9065430, 9108028, 9109420 and 12 more].
- IL2 controls transport of AKT1 [PMID 8524413, 8617294, 8978681, 9065430, 9094314, 9108028 and 20 more].
- MTOR controls transport of NFKB1, RELA [PMID 7543780, 9768751, 11120802].
- PDPK1 controls transport of AKT1 [PMID 8524413, 8617294, 8978681, 9065430, 9094314, 9108028 and 28 more].
- PIK3CA controls transport of AKT1 [PMID 8524413, 8617294, 8978681, 9065430, 9108028, 9109420 and 15 more].
- PIK3R1 controls transport of AKT1 [PMID 8524413, 8617294, 8978681, 9065430, 9108028, 9109420 and 14 more].
- AKT1 controls expression of MYC [PMID 9108028, 23403638].
- E2F1 controls expression of MYB [PMID 3523754, 11486019].
- Each of IL2, IL2RB, IL2RG, JAK1, JAK3, LCK, PIK3CA, PIK3R1 controls expression of BCL2L1 [PMID 9092570].
- MTOR controls expression of BCL2 [PMID 7736574, 9108028].
- NFATC2 controls expression of BCL2 [PMID 9771966].
- Each of GAB1, GAB2, GRB2, HRAS, IL2, IL2RA, IL2RB, IL2RG, JAK1, JAK3, KRAS, LCK, NRAS, PTPN11, SOS1 catalyses a step that precedes the step catalysed by SHC1 [PMID 1652056, 7556092, 7982920, 8052307, 8643691, 9029085 and 34 more].
- Each of PIK3CA, PIK3R1 catalyses a step that precedes the step catalysed by SHC1 [PMID 1652056, 7556092, 7982920, 8052307, 8643691, 8744948 and 36 more].
- SGMS1 catalyses a step that precedes the step catalysed by SMPD1 [PMID 1313189, 7523573, 10200443, 11031259, 11777929, 15271800 and 2 more].
- SMPD1 catalyses a step that precedes the step catalysed by SGMS1 [PMID 1313189, 7523573, 10200443, 11031259, 11777929, 15271800 and 2 more]; UGCG [PMID 1313189, 7523573, 10200443, 11031259, 11777929, 15271800 and 1 more].
- Each of Lecithin, Phosphatidylcholine is consumed under control of SGMS1, SMPD1 [PMID 15271800].
- Ceramide is consumed under control of SGMS1, SMPD1, UGCG [PMID 15271800].
- UDP-D-glucose is consumed under control of UGCG [PMID 15271800].
- Each of Ceramide, UDP-D-glucose is used to produce glucosylceramide [PMID 15271800].
- UGCG controls production of glucosylceramide [PMID 15271800].
- Each of Lecithin, UDP-D-glucose reacts with Ceramide [PMID 15271800].
- Ceramide reacts with Phosphatidylcholine, UDP-D-glucose [PMID 15271800].
- Ceramide reacts with Phosphatidylcholine [PMID 15271800].
- Found in complexes with one another: GAB2, GRB2, IL2, IL2RA, IL2RB, IL2RG, JAK1, JAK3, LCK, PIK3CA, PIK3R1, PTPN11, SHC1, SOS1 [PMID 2303462, 7556090, 8112292, 8943348, 9489702, 9716598 and 29 more].
- Found in complexes with one another: AKT1, HSP90AA1, MTOR, RPS6KB1, TERT [PMID 11425855].
- Found in complexes with one another: EIF3A, RPS6.
- Found in complexes with one another: NFKB1, RELA [PMID 9556555, 9738011, 11973130, 12620219, 12972430, 14707079 and 3 more].